Proliferation/Clonal Expansion, smooth muscle leads to Hypertrophy/hyperplasia, smooth muscle
Key event relationship 1082, AOP-Wiki
Upstream event: Proliferation/Clonal Expansion, smooth muscle
Downstream event: Hypertrophy/hyperplasia, smooth muscle

Part of:
- Beta-2 adrenergic agonist activity leading to mesovarian leiomyomas in the rat and mouse (AOP 164)